3,6-Dihydropyridine
KEGG compound C16933

## Properties
Formula: C5H7N
Exact mass: 81.0578
Mol weight: 81.12

## Reactions
Nicotinate + 3,6-Dihydropyridine <=> Anatabine + CO2 (R06779)
3,6-Dihydronicotinic acid <=> 3,6-Dihydropyridine (R09051)

## Pathways
Tropane, piperidine and pyridine alkaloid biosynthesis (map00960)
Biosynthesis of secondary metabolites (map01110)

## Cross-references
PubChem: 96023425
ChEBI: 80807
J-GLOBAL: J469.501A
